# Diclofenac etalhyaluronate
KEGG drug group DG02959

## Members
* D11266  Diclofenac etalhyaluronate (USAN/INN)
* D11020  Diclofenac etalhyaluronate sodium (JAN)  <JP>
